# RRAGA+RRAGB+RRAGC+RRAGD
Organism: Homo sapiens
Identifier: complex of Q5VZM2_Q7L523_Q9HB90_Q9NQL2

Regulation collected from pathway and interaction resources:
- Signalling regulators without a cited paper, each inhibits RRAGA+RRAGB+RRAGC+RRAGD: DEPDC5+NPRL2+NPRL3 [KEGG-MEDICUS]
- Signalling regulators without a cited paper, each activates RRAGA+RRAGB+RRAGC+RRAGD: FLCN [KEGG-MEDICUS]

Intercellular roles and location: intracellular